Pathway figure: Battling pain from osteoarthritis: causing novel cell death
Paper: Battling pain from osteoarthritis: causing novel cell death. Yuheng Zhang, et al. Acta Biochim Biophys Sin (Shanghai). 2025 Feb 25;57(2). PMC11877141, F0
Automatic matches of the figure's words to Homo sapiens gene names (unchecked): GSS, SIRT1, GPX4, SFRP1, MYD88, MTOR, NLRP3, CTNNB1, ADAM10, KEAP1, TXNIP, GSDMD, CGAS, GSDME, USP7, NOX4, FOS, NQO1, TF, TRADD, RIPK1, TRAF2, STEAP3, FADD, ADORA2B, RIPK3, MYC, MLKL, PIEZO1, TRPA1, NACA2

Caption: Chondrocyte pyroptosis pathways involved in pain onset in OAMany factors trigger, through the same or different pathways, the assembly of NLRP3 inflammatory vesicles and the subsequent activation of caspase-1 or caspase-11/4/5, which cleaves GSDMD proteins and pro-IL-1β and pro-IL-18, leading to the release of IL-1β and IL-18 from cells through the N-GSDMD-forming channels that are released from the cell. Inflammatory macrophage-derived exosomes promote chondrocyte pyroptosis by activating caspase-11/GSDMD signaling in chondrocytes. The NLRP3 gene encodes cryopyrin, an essential component of the inflammatory vesicle, which binds to the cysteine asparaginase recruitment domain structural domain of ASC and induces pro-caspase-1 recruitment. IL-1β binds to IL-1R through the PI3K/Akt pathway, triggering the assembly of NLRP3 inflammatory vesicles. ROS further accelerate pyroptosis through the inhibition of Nrf2/HO-1. H2O2 induces USP7-dependent deubiquitylation of NLRP3 through the induction of USP7-dependent deubiquitylation of NLRP3 and the activation of NOX4/HO-1, a DNA-binding component of NLRP3 that is able to bind to DNA. DNA-binding NOX4/ROS/NF-κB signaling increases the protein levels of NLRP3 and pro-caspase-1. The USP7 inhibitor P22077 attenuates H2O2-induced damage to chondrocytes and death through the inhibition of the NOX4/NLRP3 signaling pathway
